Pathway: oxidative phosphorylation
Organism: Scyliorhinus canicula (Small-spotted catshark) (Squalus canicula)

Class: Energy metabolism

Member: Cytochrome c oxidase subunit 5A, mitochondrial, gene COX5A, UniProt P83012
  Location: Mitochondrion inner membrane; Peripheral membrane protein; Matrix side
  Function: Component of the cytochrome c oxidase, the last enzyme in the mitochondrial electron transport chain which drives oxidative phosphorylation. The respiratory chain contains 3 multisubunit complexes succinate dehydrogenase (complex II, CII), ubiquinol-cytochrome c oxidoreductase (cytochrome b-c1 complex, complex III, CIII) and cytochrome c oxidase (complex IV, CIV), that cooperate to transfer electrons derived from NADH and succinate to molecular oxygen, creating an electrochemical gradient over the inner membrane that drives transmembrane transport and the ATP synthase. Cytochrome c oxidase is the component of the respiratory chain that catalyzes the reduction of oxygen to water. Electrons originating from reduced cytochrome c in the intermembrane space (IMS) are transferred via the dinuclear copper A center (CU(A)) of subunit 2 and heme A of subunit 1 to the active site in subunit 1, a binuclear center (BNC) formed by heme A3 and copper B (CU(B)). The BNC reduces molecular oxygen to 2 water molecules using 4 electrons from cytochrome c in the IMS and 4 protons from the mitochondrial matrix.
  Evidence for the pathway: by similarity
Member: Cytochrome c oxidase subunit 1, gene MT-CO1, UniProt O79403, EC 7.1.1.9
  4 Fe(II)-[cytochrome c] + O2 + 8 H(+)(in) => 4 Fe(III)-[cytochrome c] + 2 H2O + 4 H(+)(out) [RHEA:11436]
  Cofactors: heme, Cu cation
  Location: Mitochondrion inner membrane; Multi-pass membrane protein
  Evidence for the pathway: by similarity
